sphingosine and sphingosine-1-phosphate metabolism

Organisms with evidence: Homo sapiens, Mus musculus
Source: MetaCyc
The source copy stores no step order; order and directions below are inferred from shared metabolites.

Steps:
1. sphingosine 1-phosphate + H2O => sphingosine + phosphate (RXN3DJ-25)
   enzyme: sphingosine-1-phosphate phosphatase [Mus musculus], encoded by Sgpp1 (Q9JI99)
   follows step 3
2. a sphingosine ceramide + H2O => sphingosine + a fatty acid (EC 3.5.1.23; CERAMIDASE-RXN)
   enzyme: N-acylsphingosine amidohydrolase (alkaline ceramidase) [Mus musculus], encoded by Asah3 (Q8R4X1)
   enzyme: N-acylsphingosine amidohydrolase [Mus musculus], encoded by Asah2 (Q9JHE3), Asah1 (Q9WV54)
3. sphingosine + ATP => H+ + sphingosine 1-phosphate + ADP (EC 2.7.1.91; RXN3DJ-11417)
   enzyme: sphingosine kinase [Mus musculus], encoded by Sphk2 (Q9JIA7), Sphk1 (Q8CI15)
   follows step 1
4. sphingosine 1-phosphate => (2E)-hexadecenal + O-phosphoethanolamine (EC 4.3.2.-; RXN3DJ-11230)
   enzyme: sphingosine phosphate lyase [Mus musculus], encoded by Sgpl1 (Q8R0X7)
5. (2E)-hexadecenal + NAD+ + H2O => (2E)-hexadecenoate + NADH + 2 H+ (EC 1.2.1.3; RXN-16656)
   enzyme: (2E)-hexadecenal dehydrogenase [Homo sapiens], encoded by ALDH3A2 (P51648); located in peroxisomal membrane, endoplasmic reticulum
   enzyme: (2E)-hexadecenal dehydrogenase [Saccharomyces cerevisiae], encoded by HFD1 (YMR110C); located in mitochondrial outer membrane, endosome membrane, endosome, mitochondrion
6. (2E)-hexadecenoate + coenzyme A + ATP => (2E)-hexadecenoyl-CoA + diphosphate + AMP (EC 6.2.1.3; RXN-19751)
   enzyme: (2E)-hexadecenoate—CoA ligase [Homo sapiens], encoded by ACSL1 (P33121)
   enzyme: (2E)-hexadecenoate—CoA ligase [Rattus norvegicus], encoded by Acs1 (P18163); located in endoplasmic reticulum membrane, mitochondrion
7. (2E)-hexadecenoyl-CoA + NADPH + H+ => palmitoyl-CoA + NADP+ (EC 1.3.1.8; RXN-14194)
   no enzyme is linked to this step in the database
8. (2E)-hexadecenal + NADPH + H+ => palmitaldehyde + NADP+ (EC 1.3.1.27; 2-HEXADECENAL-REDUCTASE-RXN)
   enzyme: 2-alkenal reductase [Mus musculus], encoded by Ptgr1 (Q91YR9)
   follows step 4
9. palmitaldehyde + NAD+ + H2O => palmitate + NADH + 2 H+ (EC 1.2.1.3; RXN-16655)
   enzyme: hexadecanal dehydrogenase [Homo sapiens], encoded by ALDH3A2 (P51648); located in peroxisomal membrane, endoplasmic reticulum
10. palmitate + coenzyme A + ATP => palmitoyl-CoA + diphosphate + AMP (EC 6.2.1.3; RXN-9623)
   enzyme: palmitate:CoA ligase (AMP-forming) [Homo sapiens], encoded by ACSL1 (P33121)
   enzyme: palmitate-CoA ligase [Homo sapiens], encoded by SLC27A2 (O14975); located in peroxisomal membrane, endoplasmic reticulum, peroxisomal lumen

Genes (13): Sgpp1, Asah3, Asah2, Asah1, Sphk2, Sphk1, Sgpl1, ALDH3A2, HFD1, ACSL1, Acs1, Ptgr1, SLC27A2

Identifier: PWY3DJ-11470
Synonyms: ceramide degradation
Pathway class: Ceramide and Sphingolipid Recycling and Degradation
Expected taxonomic range: Opisthokonta
References: PMID 12531549, 8086039, 15258913, 2187537

Summary:
In this pathway, ceramides, the breakdown products of sphingomyelins, are metabolized by ceramidase to generate sphingosine, which has been shown to be produced during the early stages of apoptosis. Sphingosine itself is capable of inducing apoptosis when added exogenously to many cell types [PMID 12531549].

Sphingosine phosphorylation produces sphingosine 1-phosphate (S1P), a sphingolipid that regulates cell migration, survival, differentiation, angiogenesis, and development. S1P has been shown to activate an extracellular signaling pathway mediated through a family of specific G protein-coupled receptors. However, evidence indicates that S1P also mediates effects through a receptor-independent mechanism by functioning as a second messenger within cells.

Intracellular sphingosine 1-phosphate levels are regulated primarily by three highly conserved enzymes: sphingosine kinase (SPHK), which catalyzes the phosphorylation of sphingosine, sphingosine-1-phosphate phosphatase (S1PP), which reverses the former reaction, and sphingosine phosphate lyase (SPL), a PLP-dependent enzyme that catalyzes the essentially irreversible cleavage of S1P at the C2-3 carbon-carbon bond, yielding O-phosphoethanolamine and a long-chain aldehyde [PMID 15258913].
